N-acetyl-alpha-D-galactosaminyl-(1->3)-[alpha-L-fucosyl-(1->2)]-beta-D-galactose derivative (Homo sapiens): relations recorded in HumanCyc
Pathway Commons derived these pairs by rule from the database's reactions. Any PMIDs belong to those reactions, and may not test the pair.

N-acetyl-alpha-D-galactosaminyl-(1->3)-[alpha-L-fucosyl-(1->2)]-beta-D-galactose derivative is produced from UDP-N-acetyl-alpha-D-galactosamine(2-); alpha-L-fucosyl-(1->2)-beta-D-galactosyl group.
N-acetyl-alpha-D-galactosaminyl-(1->3)-[alpha-L-fucosyl-(1->2)]-beta-D-galactose derivative is used to produce N-acetyl-alpha-D-galactosamine; alpha-L-fucosyl-(1->2)-beta-D-galactosyl group.